an omega-hydroxy fatty acid + NAD(+) = an omega-oxo fatty acid + NADH + H(+)
Rhea reaction RHEA:39035

Participants:
- an omega-hydroxy fatty acid [ω-hydroxy fatty acid anion]: CHEBI:76307; formula C2H3O3R, charge -1; SMILES O=C([O-])*CO
- NAD(+) [NAD(1−)]: CHEBI:57540; formula C21H26N7O14P2, charge -1; SMILES NC(=O)c1ccc[n+]([C@@H]2O[C@H](COP(=O)([O-])OP(=O)([O-])OC[C@H]3O[C@@H](n4cnc5c(N)ncnc54)[C@H](O)[C@@H]3O)[C@@H](O)[C@H]2O)c1
- an omega-oxo fatty acid [ω-oxo fatty acid anion]: CHEBI:76309; formula C2HO3R, charge -1; SMILES O=C*C(=O)[O-]
- NADH [NADH(2−)]: CHEBI:57945; formula C21H27N7O14P2, charge -2; SMILES NC(=O)C1=CN([C@@H]2O[C@H](COP(=O)([O-])OP(=O)([O-])OC[C@H]3O[C@@H](n4cnc5c(N)ncnc54)[C@H](O)[C@@H]3O)[C@@H](O)[C@H]2O)C=CC1
- H(+) [hydron]: CHEBI:15378; formula H, charge 1; SMILES [H+]
Reaction SMILES (left to right): O=C([O-])*CO.NC(=O)C1=CC=C[N+]([C@@H]2O[C@H](COP(=O)([O-])OP(=O)([O-])OC[C@H]3O[C@@H](N4C=NC5=C4N=CN=C5N)[C@H](O)[C@@H]3O)[C@@H](O)[C@H]2O)=C1>>O=C*C(=O)[O-].NC(=O)C1=CN([C@@H]2O[C@H](COP(=O)([O-])OP(=O)([O-])OC[C@H]3O[C@@H](N4C=NC5=C4N=CN=C5N)[C@H](O)[C@@H]3O)[C@@H](O)[C@H]2O)C=CC1.[H+]
Status: approved, chemically balanced.
General form of 5 reaction(s):
- 6-hydroxyhexanoate + NAD(+) = 6-oxohexanoate + NADH + H(+) (RHEA:14225)
- 10-hydroxydecanoate + NAD(+) = 10-oxodecanoate + NADH + H(+) (RHEA:20880)
- 20-hydroxy-(5Z,8Z,11Z,14Z)-eicosatetraenoate + NAD(+) = 20-oxo-(5Z,8Z,11Z,14Z)-eicosatetraenoate + NADH + H(+) (RHEA:39799)
- 22-hydroxydocosanoate + NAD(+) = 22-oxodocosanoate + NADH + H(+) (RHEA:40087)
- 26-hydroxyhexacosanoate + NAD(+) = 26-oxohexacosanoate + NADH + H(+) (RHEA:40091)

Literature: PMID:18182499
